MNXR168661: reaction in the MetaNetX namespace

Reaction: (9Z)-octadecenoate (MNXM1364393) + N-octadecanoyl-sn-glycero-3-phospho-ethanolamine (MNXM147204) + H(+) (MNXM1) = N-octadecanoyl-1-(9Z-octadecenoyl)-sn-glycero-3-phosphoethanolamine (MNXM146776) + H2O (WATER)
Mass and charge balanced.
Compounds:
- (9Z)-octadecenoate (MNXM1364393; chebi:30823), C18H33O2, charge -1, SMILES CCCCCCCC/C=C\CCCCCCCC(=O)[O-]
- N-octadecanoyl-sn-glycero-3-phospho-ethanolamine (MNXM147204; chebi:85227), C23H47NO7P, charge -1, SMILES CCCCCCCCCCCCCCCCCC(=O)NCCOP(=O)([O-])OC[C@H](O)CO
- H(+) (MNXM1; mnx:PROTON), H, charge 1, SMILES [H+]
- N-octadecanoyl-1-(9Z-octadecenoyl)-sn-glycero-3-phosphoethanolamine (MNXM146776; chebi:85219), C41H79NO8P, charge -1, SMILES CCCCCCCC/C=C\CCCCCCCC(=O)OC[C@@H](O)COP(=O)([O-])OCCNC(=O)CCCCCCCCCCCCCCCCC
- H2O (WATER; mnx:WATER), H2O, charge 0, SMILES [H]O[H]

The same reaction in each source database:
- Rhea 45388: N-octadecanoyl-1-(9Z-octadecenoyl)-sn-glycero-3-phosphoethanolamine + H2O = N-octadecanoyl-sn-glycero-3-phospho-ethanolamine + (9Z)-octadecenoate + H(+)
